Thrombospondin-4 Is a Soluble Dermal Inflammatory Signal That Selectively Promotes Fibroblast Migration and Keratinocyte Proliferation for Skin Regeneration and Wound Healing
Thrombospondin-4 Is a Soluble Dermal Inflammatory Signal That Selectively Promotes Fibroblast Migration and Keratinocyte Proliferation for Skin Regeneration and Wound Healing. Mariliis Klaas, et al. Front Cell Dev Biol. 2021;9:745637. PMC8495264, F7

Ingenuity Pathway Analysis of the changes in fibroblast transcription profile in response to THBS4 stimulation. Causal network showing Frizzled and β-catenin 1 pathway activation is shown. Upper values indicate log2 fold changes, lower values show the P-value for the RNAseq.

Candidate Homo sapiens genes, from OCR of the figure and alias matching: TCF7L2, NKAIN1, NANOG, NR4A1, FOXH1, TRIM34, BCL2, NR3C1, PCDHA1, ATP6V1G3, DVL1, RICTOR, ANGPTL7, NFIA, DCDC2, CTNNB1, ESR1, GNA15, CSPG5, LHX2
